tiotidine
Homo sapiens, Comparative Toxicogenomics Database, MeSH C023990

Tiotidine binds to protein:
- HRH2 (PMID 14671421)

Tiotidine results in increased expression of protein:
- HRH2 (PMID 15961859)

Interactions in context:
- [tiotidine inhibits the reaction [Histamine binds to and results in increased activity of HRH2 protein]] which results in decreased expression of CD40 protein (PMID 11306145)
- Ranitidine inhibits the reaction [tiotidine binds to HRH2 protein] (PMID 14671421)
- tiotidine binds to and results in decreased activity of HRH2 protein (PMID 11306145)
- tiotidine inhibits the reaction [Histamine binds to and results in increased activity of HRH2 protein] (PMID 11306145)
- [tiotidine inhibits the reaction [Histamine binds to and results in increased activity of HRH2 protein]] which results in decreased expression of PTPRC protein (PMID 11306145)
